WWC3 (Homo sapiens): relations recorded in Comparative Toxicogenomics Database
Pathway Commons computed the links between genes from records about chemicals. Many just mean that two genes share a chemical or a treatment in the cited papers.

WWC3 has its expression controlled by INS [PMID 28628672]; NOG [PMID 27188386].
WWC3 has its state changed by AQP7 [PMID 11972053, 32406909]; AQP9 [PMID 11972053, 19341753, 32406909]; AS3MT [PMID 28537708, 32406909]; CTSL [PMID 23968587, 32406909]; GSTO1 [PMID 16930657, 32406909]; PNP [PMID 12928150, 19248796, 32406909]; SLCO1B1 [PMID 16479312, 32406909].
WWC3 is affected by 17beta-estradiol [PMID 19167446, 32145629]; 3-isobutyl-1-methyl-7H-xanthine [PMID 28628672]; Aflatoxin B2 alpha [PMID 30157460]; CGP 52608 [PMID 28238834]; Copper [PMID 20971185]; FR900359 [PMID 37730182]; aflatoxin B1 [PMID 21641981]; all-trans-retinoic acid [PMID 33167477]; arsenite(3-) [PMID 32406909]; benzo[a]pyrene [PMID 21632981, 27901495, 30157460]; bisphenol F [PMID 28628672]; butanal [PMID 26079696]; carbamazepine [PMID 25979313]; cisplatin [PMID 27392435]; cobalt dichloride [PMID 19320972, 19376846]; copper(II) sulfate [PMID 19549813]; coumarin [PMID 35688186]; coumestrol [PMID 19167446]; cyclosporin A [PMID 20106945, 21632981, 25562108, 27989131]; dexamethasone [PMID 28628672]; dicrotophos [PMID 28302478]; dorsomorphin [PMID 27188386]; doxorubicin [PMID 29803840]; haloperidol [PMID 34122009]; indometacin [PMID 28628672].
WWC3 is affected by methylarsonous acid [PMID 23487506]; methylmercury chloride [PMID 23179753, 26272509, 27188386]; ozone [PMID 35430440]; paracetamol [PMID 21420995, 29067470]; valproic acid [PMID 23179753, 25064622, 25979313, 27188386, 29154799].
WWC3 is in a complex with G3BP1; RORA.